Pathway: ubiquinone biosynthesis
Organism: Pectobacterium atrosepticum (strain SCRI 1043 / ATCC BAA-672) (Erwinia carotovora subsp. atroseptica)

Class: Cofactor biosynthesis

Member: 4-hydroxybenzoate octaprenyltransferase, gene ubiA (ECA0627), UniProt Q6D9I8, EC 2.5.1.39
  all-trans-octaprenyl diphosphate + 4-hydroxybenzoate = 4-hydroxy-3-(all-trans-octaprenyl)benzoate + diphosphate [RHEA:27782]
  Cofactors: Mg(2+)
  Location: Cell inner membrane; Multi-pass membrane protein
  Evidence for the pathway: by sequence model
Member: Chorismate pyruvate-lyase, gene ubiC (ECA0626), UniProt Q6D9I9, EC 4.1.3.40
  chorismate = 4-hydroxybenzoate + pyruvate [RHEA:16505]
  Location: Cytoplasm
  Function: Removes the pyruvyl group from chorismate, with concomitant aromatization of the ring, to provide 4-hydroxybenzoate (4HB) for the ubiquinone pathway.
  Evidence for the pathway: by sequence model
Member: 3-octaprenyl-4-hydroxybenzoate carboxy-lyase, gene ubiD (ECA0205), UniProt Q6DAP8, EC 4.1.1.98
  a 4-hydroxy-3-(all-trans-polyprenyl)benzoate + H(+) = a 2-(all-trans-polyprenyl)phenol + CO2 [RHEA:41680]
  Cofactors: prenylated FMN, Mn(2+)
  Location: Cell membrane; Peripheral membrane protein
  Evidence for the pathway: by sequence model
Member: Ubiquinone/menaquinone biosynthesis C-methyltransferase UbiE, gene ubiE (ECA0196), UniProt Q6DAQ7, EC 2.1.1.163, 2.1.1.201
  a 2-demethylmenaquinol + S-adenosyl-L-methionine = a menaquinol + S-adenosyl-L-homocysteine + H(+) [RHEA:42640]
  a 2-methoxy-6-(all-trans-polyprenyl)benzene-1,4-diol + S-adenosyl-L-methionine = a 5-methoxy-2-methyl-3-(all-trans-polyprenyl)benzene-1,4-diol + S-adenosyl-L-homocysteine + H(+) [RHEA:28286]
  Evidence for the pathway: by sequence model
Member: Ubiquinone biosynthesis O-methyltransferase, gene ubiG (ECA1200), UniProt Q6D7X5, EC 2.1.1.222, 2.1.1.64
  a 3-demethylubiquinol + S-adenosyl-L-methionine = a ubiquinol + S-adenosyl-L-homocysteine + H(+) [RHEA:44380]
  a 3-(all-trans-polyprenyl)benzene-1,2-diol + S-adenosyl-L-methionine = a 2-methoxy-6-(all-trans-polyprenyl)phenol + S-adenosyl-L-homocysteine + H(+) [RHEA:31411]
  Function: O-methyltransferase that catalyzes the 2 O-methylation steps in the ubiquinone biosynthetic pathway.
  Evidence for the pathway: by sequence model
Regulator: Probable protein kinase UbiB, gene ubiB (ECA0198), UniProt Q6DAQ5, EC 2.7.-.-
  Location: Cell inner membrane; Multi-pass membrane protein
  Function: Is probably a protein kinase regulator of UbiI activity which is involved in aerobic coenzyme Q (ubiquinone) biosynthesis.
